enabled by NDC1 Hsap PMID:28811369
GO-CAM causal activity model. Organism: Homo sapiens, Mus musculus.
Gene products: AAAS, NDC1, Tmem18

Activities:
1. protein binding, enabled by AAAS [PMID 28811369]
   input: Tmem18 [PMID 28811369]
2. protein binding, enabled by NDC1 [PMID 28811369]
   input: Tmem18 [PMID 28811369]